Candidate Homo sapiens genes, from OCR of the figure and alias matching: JAK2, JAK3, JAK1, STAT3, CDNF, TYK2

Caption: Knowledge-based construction of networks-pathways processes involving highly expressed (green box) three genes (ATF/AP1, IL10R and OAS) associated with antiviral immunity and nine underexpressed (red box) genes (COL1, JAK2, JAK3, IL12, IL13, IL15, IL27, STAT3 and STAT5) associated with immune response in enriched categories. It appears that integration of IL-10R, and OAS-Ap1-IRF/NF-kB plays a significant role in antiviral function. AP-1 and IRF/NF-kB appear to be minor and major functional hubs, respectively. On the other hand, the overall underexpression of several ILs (IL-12, IL-13, IL-15 and IL-27) and JAKs (JAK-2 and JAK-3) is suggestive of downregulation of immune responses. In this process, IL-13, IL-15, JAK-2, JAK-3 and STAT-3 appear to be seeding nodes (blue filled circle) in the pathway processes. The expression values and gene names are given in .
Paper: Expressional regulation of genes linked to immunity & programmed development in human early placental villi. M.A. Khan, et al. Indian J Med Res. 2014 Jan;139(1):125-140. PMC3994729, F4
Pathway figure: Expressional regulation of genes linked to immunity & programmed development in human early placental villi.
